ADCY1 (adenylate cyclase 1 (brain))
Signalling relations curated in SPIKE. Organism: Homo sapiens.

Member of: ADCY (family); Adenylate cyclase [plasma membrane] (family)